Kctd12b (MGI:MGI:2444667)
Organism: Mus musculus
Type: Gene Ontology causal activity model

Annotated activities:
- Kctd12b acts causally upstream of or within regulation of G protein-coupled receptor signaling pathway [PMID 20400944]
Other statements:
- Kctd12b (part of signaling receptor complex (part of brain)) [PMID 20400944]